Pathway figure: Sedative Drug Modulates T-Cell and Lymphocyte Function-Associated Antigen-1 Function
Paper: Sedative Drug Modulates T-Cell and Lymphocyte Function-Associated Antigen-1 Function. Koichi Yuki, et al. Anesth Analg. ;112(4):830-838. PMC3073815, Figure 8
Candidate Homo sapiens genes, from OCR of the figure and alias matching: MAPK12, MAPK14, SETBP1, MAPK13, IL2, MAPK9, MAPK11, MAPK10, MAPK3, MAPK8, ICAM1, MAPK1

Caption: The action sites of staphylococcal enterotoxin B (SEB) and phorbol 12-myristate 13-acetate (PMA)/ionomycin, and major signaling pathway for interleukin-2 production are shown. At 10–100 µM of propofol, interleukin-2 production was inhibited with SEB stimulation in peripheral blood mononuclear cells (PBMCs), whereas only at 100 µM, its production was inhibited with PMA/ionomycin stimulation (). Since propofol inhibits mitogen-activated protein kinase (MAPK) activity, we proposed the mechanism of propofol-mediated interleukin-2 reduction in our experiment.
